ModelSEED biochemistry: EC 2.7.3

19 reactions.

rxn01877 | ATP:guanidoacetate N-phosphotransferase | ATP + Glycocyamine <=> ADP + H+ + Phosphoguanidinoacetate | EC 2.7.3.1; dG'0 -2.1 +/- 0.0 kcal/mol (openTECR); KEGG R02575; MetaCyc GUANIDOACETATE-KINASE-RXN; Rhea 14145, 14146, 14147, 14148; also called ATP:guanidinoacetate N-phosphotransferase; glycocyamine kinase; guanidinoacetate kinase
rxn01371 | ATP:creatine N-phosphotransferase | ATP + Creatine <=> ADP + H+ + Phosphocreatine | EC 2.7.3.2; dG'0 2.1 +/- 1.0 kcal/mol (openTECR); KEGG R01881; MetaCyc CREATINE-KINASE-RXN; Rhea 17157, 17158, 17159, 17160; also called ATP:creatine phosphotransferase; BB-CK; CK; CK-BB
rxn19327 | CK-MM | ATP + Creatine <=> ADP + H+ + Phosphocreatine | EC 2.7.3.2; dG'0 2.1 +/- 1.0 kcal/mol (openTECR); KEGG R01881; MetaCyc CREATINE-KINASE-RXN; Rhea 17157, 17158, 17159, 17160; also called ATP:creatine N-phosphotransferase; ATP:creatine phosphotransferase; BB-CK; CK; obsolete duplicate of rxn01371
rxn00396 | ATP:L-arginine Nomega-phosphotransferase | ATP + L-Arginine <=> ADP + H+ + Phosphoarginine | EC 2.7.3.3; dG'0 1.8 +/- 1.3 kcal/mol (openTECR); KEGG R00554; MetaCyc ARGININE-KINASE-RXN; BiGG ARGKr; Rhea 22940, 22941, 22942, 22943; also called ATP:L-arginine N-phosphotransferase; ATP:L-arginine N-phosphotransferasel ATP:L-arginine omega-N-phosphotransferase; adenosine 5'-triphosphate-arginine phosphotransferase; adenosine 5'-triphosphate: L-arginine phosphotransferase
rxn02685 | ATP:taurocyamine N-phosphotransferase | ATP + Taurocyamine <=> ADP + H+ + N-Phosphotaurocyamine | EC 2.7.3.4; dG'0 -0.8 +/- 1.7 kcal/mol (openTECR); KEGG R03785; MetaCyc TAUROCYAMINE-KINASE-RXN; Rhea 22516, 22517, 22518, 22519; also called ATP:taurocyamine phosphotransferase; taurocyamine kinase; taurocyamine phosphotransferase
rxn02620 | ATP:lombricine N-phosphotransferase | ATP + D-Lombricine <=> ADP + H+ + N-Phospho-D-lombricine | EC 2.7.3.5; dG'0 -2.1 +/- 0.0 kcal/mol (openTECR); KEGG R03691
rxn04785 | R06976 | ATP + Lombricine <=> ADP + H+ + N-Phospholombricine | EC 2.7.3.5; dG'0 -2.1 +/- 0.0 kcal/mol (openTECR); KEGG R06976; Rhea 23292, 23293, 23294, 23295
rxn20049 | ATP:lombricine N-phosphotransferase | ATP + D-Lombricine <=> ADP + H+ + N-Phospholombricine | EC 2.7.3.5; dG'0 -2.1 +/- 0.0 kcal/mol (openTECR); MetaCyc LOMBRICINE-KINASE-RXN; also called lombricine kinase
rxn43927 | unnamed reaction | ADP + H+ => ATP + D-Lombricine | EC 2.7.3.5; MetaCyc LOMBRICINE-KINASE-RXN; not balanced as written (MI:C:-6/H:-14/N:-4/O:-9/P:-2|CI:2)
rxn02769 | ATP:hypotaurocyamine N-phosphotransferase | H2O + ATP + Hypotaurocyamine <=> ADP + 3 H+ + N-Phosphotaurocyamine | EC 2.7.3.6; KEGG R03939; MetaCyc HYPOTAUROCYAMINE-KINASE-RXN; also called hypotaurocyamine kinase; not balanced as written (CI:2)
rxn39436 | ATP:hypotaurocyamine N-phosphotransferase | ATP + Hypotaurocyamine <=> ADP + H+ + N-Phosphohypotaurocyamine | EC 2.7.3.6; dG'0 -0.8 +/- 1.8 kcal/mol (dGPredictor); KEGG R03939; MetaCyc HYPOTAUROCYAMINE-KINASE-RXN; Rhea 24008, 24009, 24010, 24011
rxn03046 | ATP:guanidinoethyyl-methyl-phosphate phosphotransferase | ATP + Guanidinoethyl methyl phosphate <=> ADP + H+ + N'-Phosphoguanidinoethyl methyl phosphate | EC 2.7.3.7; dG'0 -0.8 +/- 1.8 kcal/mol (dGPredictor); KEGG R04388; MetaCyc OPHELINE-KINASE-RXN; Rhea 17553, 17554, 17555, 17556; also called ATP:guanidinoethyl-methyl-phosphate phosphotransferase; opheline kinase
rxn05777 | ATP:ammonia phosphotransferase | ATP + NH3 <=> ADP + 2 H+ + Phosphoramide | EC 2.7.3.8; not balanced as written (MI:R:1|CI:1)
rxn14341 | ATP:ammonia phosphotransferase | ADP + H+ + Phosphoramidate => ATP + NH3 | EC 2.7.3.8; KEGG R00141; MetaCyc AMMONIA-KINASE-RXN; Rhea 11024, 11025, 11026, 11027; also called ammonia kinase; phosphoramidate-ADP-phosphotransferase; phosphoramidate-adenosine diphosphate phosphotransferase
rxn06200 | Phosphoenolpyruvate:protein-L-histidine N-pros-phosphotransferase | Phosphoenolpyruvate + Protein histidine <=> Pyruvate + Protein N-pros-phosphohistidine | EC 2.7.3.9; KEGG R02628
rxn17700 | phosphoenolpyruvate-protein phosphotransferase | Phosphoenolpyruvate + Protein-Histidines <=> Pyruvate + H+ + Protein-3-phospho-L-histidines | EC 2.7.3.9; MetaCyc 2.7.3.9-RXN; also called phosphoenolpyruvate sugar phosphotransferase enzyme I; phosphoenolpyruvate:protein-L-histidine N-pros-phosphotransferase; phosphoenolpyruvate:protein-L-histidine Npi-phosphotransferase; phosphopyruvate-protein factor phosphotransferase
rxn41956 | unnamed reaction | Phosphoenolpyruvate + Protein-Histidines <=> Pyruvate + H+ + PTSH-PHOSPHORYLATED | EC 2.7.3.9; MetaCyc 2.7.3.9-RXN, RXN-17354, RXN-21080
rxn01030 | ATP:agmatine N4-phosphotransferase | ADP + H+ + N4-Phosphoagmatine => ATP + Agmatine | EC 2.7.3.10; KEGG R01417; MetaCyc AGMATINE-KINASE-RXN; Rhea 15953, 15954, 15955, 15956; also called ATP:agmatine 4-N-phosphotransferase; agmatine kinase; phosphagen phosphokinase
rxn46969 | unnamed reaction | H2O + ATP + L-Glutamine <=> Phosphate + AMP + 2 H+ + L-glutamine phosphate | EC 2.7.3.13; MetaCyc RXN-18998; Rhea 55580, 55581, 55582, 55583